Pathway figure: The molecular mechanism of the ascorbic acid anticancer effect
Paper: Therapeutic Targeting of SDHB-Mutated Pheochromocytoma/Paraganglioma with Pharmacologic Ascorbic Acid. Yang Liu, et al. Clin Cancer Res. ;26(14):3868-3880. PMC7443979, Figure 6
Possible Homo sapiens genes, matched automatically to the figure's text: SDHB, EGLN1, TF, TFR2

Caption: Schematic of the molecular mechanism of the ascorbic acid anticancer effect. SDHB-low PCPGs exhibit an imbalance in intracellular iron levels due to abnormal activation of the HIF signaling pathway, which further leads to increased vulnerability to oxidative stress. Targeting of the ROS synthetic pathway with pharmacologic doses of ascorbic acid could be a valuable therapeutic strategy for cluster I PCPGs with complex II deficiencies.
